Reaction: Na+ + Phosphate <-> Na+ + Phosphate (SABIO-RK)

Homo sapiens: enzyme, SLC34A3 (Q8N130). Source: Growth-related renal type II Na/Pi cotransporter (PMID 11880379).
  - Na+ + Phosphate => Phosphate + Na+; tissue proximal tubule; rate law Michaelis-Menten; recombinant; pH 7.4; Km(Phosphate) 7e-05 M, concentration(Na+) 0.1 M, concentration(Phosphate) 3e-06 to 0.001 M
  - Phosphate + Na+ => Na+ + Phosphate; tissue proximal tubule; recombinant; pH 7.4; Kd(Na+) 0.048 ± 0.009 M, Hill coefficient(Na+) 1.73, concentration(Na+) 0.01 to 0.1 M